Organism: Bacteroides fragilis (strain ATCC 25285 / DSM 2151 / CCUG 4856 / JCM 11019 / LMG 10263 / NCTC 9343 / Onslow / VPI 2553 / EN-2)

Sub-pathway: 1,4-dihydroxy-2-naphthoate from chorismate
Step 2 of 7: 2-succinyl-5-enolpyruvyl-6-hydroxy-3-cyclohexene-1-carboxylate synthase, gene menD (BF1301), UniProt Q5LFS5, EC 2.2.1.9
  isochorismate + 2-oxoglutarate + H(+) = 5-enolpyruvoyl-6-hydroxy-2-succinyl-cyclohex-3-ene-1-carboxylate + CO2 [RHEA:25593]
  Cofactors: Mg(2+), Mn(2+), thiamine diphosphate
  Function: Catalyzes the thiamine diphosphate-dependent decarboxylation of 2-oxoglutarate and the subsequent addition of the resulting succinic semialdehyde-thiamine pyrophosphate anion to isochorismate to yield 2-succinyl-5-enolpyruvyl-6-hydroxy-3-cyclohexene-1-carboxylate (SEPHCHC).
  Evidence for the pathway: by sequence model

Pathway: 1,4-dihydroxy-2-naphthoate biosynthesis (quinol/quinone metabolism) in Bacteroides fragilis (strain ATCC 25285 / DSM 2151 / CCUG 4856 / JCM 11019 / LMG 10263 / NCTC 9343 / Onslow / VPI 2553 / EN-2).
